7,8-dihydroneopterin triphosphate biosynthesis in Listeria monocytogenes serotype 4a (strain HCC23)

Class: Cofactor biosynthesis

Sub-pathway: 7,8-dihydroneopterin triphosphate from GTP
Step 1 of 1: GTP cyclohydrolase 1, gene folE (LMHCC_0623), UniProt B8DBZ3, EC 3.5.4.16
  GTP + H2O = 7,8-dihydroneopterin 3'-triphosphate + formate + H(+) [RHEA:17473]
  Evidence for the pathway: by sequence model
